Automatic matches of the figure's words to Homo sapiens gene names (unchecked): TIGIT, CEACAM1, SIRPA, CD47, HP

Caption: Microbial stimulation of inhibitory checkpoints modulates the tumor immune microenvironment. Fusobacterium nucleatum inhibits the activity of natural killer cells and cytotoxic T cells via interaction between Fap2 and TIGIT or CEACAM1. Helicobacter pylori acts on CEACAM1 through its outer membrane protein HopQ protein to inhibit immune cells. Bifidobacterium upregulates the expression of IFN-I in dendritic cells through the STING signaling pathway, thereby promoting antigen cross-presentation and T cell activation to enhance the efficacy of CD47 blockade. Abbreviations: STING = the stimulator of interferon gene
Paper: The role of the tumor microbe microenvironment in the tumor immune microenvironment: bystander, activator, or inhibitor?. Jiayao Ma, et al. J Exp Clin Cancer Res. 2021;40:327. PMC8520212, F5
Pathway figure: The tumor microbe microenvironment in the tumor immune microenvironment: bystander, activator, or inhibitor?
